Albendazole
KEGG compound C01779

Properties
- Formula: C12H15N3O2S
- Exact mass: 265.0885
- Mol weight: 265.33

Reactions
- Albendazole + Oxygen + NADPH + H+ <=> Albendazole S-oxide + NADP+ + H2O (R03712, EC 1.14.13.32)
- Albendazole + [Reduced NADPH---hemoprotein reductase] + Oxygen <=> Albendazole S-oxide + [Oxidized NADPH---hemoprotein reductase] + H2O (R12068, EC 1.14.14.73)
- Albendazole + [Reduced NADPH---hemoprotein reductase] + Oxygen <=> Hydroxyalbendazole + [Oxidized NADPH---hemoprotein reductase] + H2O (R12070, EC 1.14.14.74)

Comment
- Same as: D00134

Cross-references
- CAS: 54965-21-8
- PubChem: 4909
- NIKKAJI: J11.391C
